Signed pathway graph from Reactome. Organism: Homo sapiens.

APOA1 activates or gives rise to (+) APOA1
BRPF3 activates or gives rise to (+) BRPF3
CALM1 activates or gives rise to (+) CALM1
CALU activates or gives rise to (+) CALU
CAP1 activates or gives rise to (+) CAP1
CFL1 activates or gives rise to (+) CFL1
FLNA activates or gives rise to (+) FLNA
HSPA5 activates or gives rise to (+) HSPA5
PFN1 activates or gives rise to (+) PFN1
POTEE activates or gives rise to (+) POTEE
PPIA activates or gives rise to (+) PPIA
PSAP activates or gives rise to (+) PSAP
SCG3 activates or gives rise to (+) SCG3
SOD1 activates or gives rise to (+) SOD1
TF activates or gives rise to (+) TF
TLN1 activates or gives rise to (+) TLN1
TUBA4A activates or gives rise to (+) TUBA4A
UniProt:P08567 PLEK subunit 1 350 1-350 activates or gives rise to (+) UniProt:P08567 PLEK subunit 1 350 1-350
UniProt:Q8WZ42 TTN subunit 1 34350 1-34350 activates or gives rise to (+) UniProt:Q8WZ42 TTN subunit 1 34350 1-34350
UniProt:Q9JKS5 Habp4 subunit 1 411 1-411 activates or gives rise to (+) UniProt:Q9JKS5 Habp4 subunit 1 411 1-411
VCL activates or gives rise to (+) VCL
WDR1 activates or gives rise to (+) WDR1

Genes (21): APOA1, BRPF3, CALM1, CALU, CAP1, CFL1, FLNA, HSPA5, PFN1, PLEK, POTEE, PPIA, PSAP, SCG3, SOD1, TF, TLN1, TTN, TUBA4A, VCL, WDR1

Pathway: Further platelet releasate